Computational Neuroscience: Modeling the Systems Biology of Synaptic Plasticity
Computational Neuroscience: Modeling the Systems Biology of Synaptic Plasticity. Jeanette Hellgren Kotaleski, et al. Nat Rev Neurosci. ;11(4):239-251. PMC4831053, F2

A. Examples of common structures found in cell signaling networks that have been identified using graph theory. A1. A “Bow-tie” structure: signals from many receptors converge onto a few cytosolic targets which in turn regulate many transcription factors; A2. The “bifan” motif : two input nodes directly cross-regulate target nodes; A3. Negative feedback loops that include receptors are more often observed close to the membrane, and positive feedback loops (often highly nested) are more commonly found a few steps downstream from receptors. B. Dynamics in minimal pathway components in cell signaling networks. B1. Positive feedback loop. The feedback results in a larger response than if no feedback were present. The interaction between voltage and L type or non-inactivating inward calcium channels show this type of positive feedback. In some cases positive feedback might result in bistability; B2. Negative feedback loop with no (or in practical cases very little) delay. The feedback results in a smaller response than if no feedback were present. Non-inactivating outward K channels exhibit negative feedback; B3. Negative feedback loop with delay. The delayed feedback reduces the response after an initial transient response. Oscillations can occur in response to sustained input. C. A generic MAPK pathway. C1. A single phosphorylation-dephosphorylation cycle is circled in green. The MAPK cascade consists of three layers of such cycles, and the two lower layers have dual phosphorylation sites. C2. Phosphorylation-dephosphorylation cycles can in certain conditions show “ultrasensitivity” and behave as threshold devices. The layered cascade, with dual phosphorylation sites, can sustain bistability as well. Bistability requires hysterisis: the response to an increasing input differs from the response to a decreasing input. In contrast, ultrasensitivity exhibits a similar steep increase in output with small changes in input, but the threshold is identical for increasing and decreasing inputs.
